Disease: 3-Hydroxy-3-methylglutaryl-CoA lyase deficiency
KEGG disease H00179
Category: Inherited metabolic disorder

3-Hydroxy-3-methylglutaryl-CoA lyase (HL) deficiency is a rare autosomal recessive genetic disorder characterized by recurrent episodes of metabolic acidosis, hyperammonemia without ketosis, hypoglycemia, lethargy, hepatomegaly, and seizures.

Genes
HMGCL (3-hydroxy-3-methylglutaryl-CoA lyase)

Pathways
Valine, leucine and isoleucine degradation (hsa00280)

Networks
Valine, leucine and isoleucine degradation (nt06024)

Classification
Human diseases in ICD-11 classification > 05 Endocrine, nutritional or metabolic diseases > Metabolic disorders > Inborn errors of metabolism > 5C52  Inborn errors of lipid metabolism
Pathway-based classification of diseases > Amino acid metabolism > nt06024  Valine, leucine and isoleucine degradation

Cross-references
ICD-11: 5C52.02
MeSH: C538324
OMIM: 246450

References
Pie J et al. Molecular genetics of HMG-CoA lyase deficiency. Mol Genet Metab 92:198-209 (2007) doi:10.1016/j.ymgme.2007.06.020
Yalcinkaya C et al. MRI and MRS in HMG-CoA lyase deficiency. Pediatr Neurol 20:375-80 (1999) doi:10.1016/S0887-8994(99)00013-2
